NTMT1: innate immunity interactions
Curated in InnateDB. Organism: Homo sapiens.

IKBKG interacts with NTMT1 (physical association). protein array, PMID 20098747